# APLN
Type: protein
Organism: Homo sapiens
Identifier: Q9ULZ1
Protein name: Apelin

Curated causal relations that act on it:
1. ACE2 (Angiotensin-converting enzyme 2) up-regulates the activity of APLN by cleavage.
  Evidence (PMID 11815627; in vitro): ACE2 hydrolyzes the hormone apelin-13 with high catalytic efficiency and cleaves apelin-36, whose C-terminal 13 amino acids are identical to those of apelin-13.